Curated chemical-gene interactions, Comparative Toxicogenomics Database
Organism: Xenopus laevis

Interactions in context:
- the compound inhibits the reaction [[6-fluorotestosterone co-treated with Norgestrel] binds to and results in increased activity of AR.L protein] (PMID 33049310)
- the compound binds to and results in increased activity of ESR1.L protein (PMID 33049310)
- the compound binds to and results in increased activity of ESR2.L protein (PMID 33049310)
- the compound binds to and results in increased activity of THRA.L protein (PMID 33049310)

Compound: bromuconazole (MeSH C573694)
